ZSCAN5A (zinc finger and SCAN domain containing 5A)
Signalling relations curated in SPIKE. Organism: Homo sapiens.

Upstream: ATR regulates (effect not stated) ZSCAN5A by phosphorylation. Stokes et al (Comb Lab) [Stokes 2007, PMID 18077418]